Pathway figure: Comparative Phosphoproteomics of Classical Bordetellae Elucidates the Potential Role of Serine, Threonine and Tyrosine Phosphorylation in Bordetella Biology and Virulence
Paper: Comparative Phosphoproteomics of Classical Bordetellae Elucidates the Potential Role of Serine, Threonine and Tyrosine Phosphorylation in Bordetella Biology and Virulence. Laurence Don Wai Luu, et al. Front Cell Infect Microbiol. 2021;11:660280. PMC8076611, F7

Caption: Schematic of the phosphorylated proteins involved in Bordetella central carbon and amino acid metabolism. Red arrows and text illustrate phosphorylated proteins and their enzymatic pathway in Bordetella. Dashed arrows illustrate enzymes that are absent in Bordetella. The glycolysis/gluoconeogenesis pathway is highlighted in the blue box while the TCA cycle is shown in the yellow box.
